Curated chemical-gene interactions, Comparative Toxicogenomics Database
Organism: Homo sapiens

Interactions in context:
- the compound inhibits the reaction [Zinc results in increased phosphorylation of AKT1 protein] (PMID 22317921)
- the compound inhibits the reaction [[Zinc co-treated with pyrithione] promotes the reaction [CSNK2A1 protein binds to SLC39A7 protein]] (PMID 22317921)
- the compound inhibits the reaction [Ascorbic Acid results in decreased activity of IKZF1 protein] (PMID 17664058)
- the compound inhibits the reaction [Zinc results in increased phosphorylation of MAPK1 protein] (PMID 22317921)
- the compound inhibits the reaction [Zinc results in increased phosphorylation of MAPK3 protein] (PMID 22317921)
- the compound inhibits the reaction [Nicotine results in decreased expression of SLBP protein] (PMID 35929799)
- the compound inhibits the reaction [Zinc results in increased phosphorylation of SLC39A7 protein] (PMID 22317921)

Compound: 2-dimethylamino-4,5,6,7-tetrabromo-1H-benzimidazole (MeSH C492322)
